Organism: Rhizobium etli (strain CIAT 652)

Member: Apolipoprotein N-acyltransferase, gene lnt (RHECIAT_CH0000412), UniProt B3PZB2, EC 2.3.1.269
  N-terminal S-1,2-diacyl-sn-glyceryl-L-cysteinyl-[lipoprotein] + a glycerophospholipid = N-acyl-S-1,2-diacyl-sn-glyceryl-L-cysteinyl-[lipoprotein] + a 2-acyl-sn-glycero-3-phospholipid + H(+) [RHEA:48228]
  Location: Cell inner membrane; Multi-pass membrane protein
  Function: Catalyzes the phospholipid dependent N-acylation of the N-terminal cysteine of apolipoprotein, the last step in lipoprotein maturation.
  Evidence for the pathway: by sequence model

Pathway: lipoprotein biosynthesis (N-acyl transfer) (protein modification) in Rhizobium etli (strain CIAT 652).
